Protein complexes predicted from mass spectrometry experiments, hu.MAP 3.0, confidence level 2 of 6 (1 is the highest)
Organism: Homo sapiens

Complex 06949.1: SRGAP3, SPR
Complex 06950.1: SYT2, TRMT10A
Complex 06951.1: SLC22A5, GPBAR1
Complex 06952.1: LRRC41, ITLN1, NACC1
Complex 06953.1: CDH8, CDH11, CDH12, CDH24
Complex 06954.1: RNF19B, VPS13C, LGALS12
Complex 06955.1: ITGB1, ITGA5, LGALS1, ITGA1, PTPRJ
Complex 06956.1: ASXL2, ASXL1, KDM1B, BAP1
Complex 06957.1: HDIP1, MIER1, CDYL
Complex 06958.1: RO60, SKIC2, TRMT10C
Complex 06959.1: LGALS9, SIGIRR, SLC23A2
Complex 06960.1: ZNF623, ZNF664, VWCE, FIZ1, UNK, ZNF391
Complex 06961.1: UBE2H, STAC2, STAC
Complex 06962.1: MUC16, C1QTNF3
Complex 06963.1: POLQ, SMTN, CEP70, TRIM52, NYNRIN, INVS
Complex 06964.1: CACNA1H, B3GNT4, TTYH1, DNAJC4, CCDC167, ATP11B
Complex 06965.1: NAE1, MTMR1, FAM193B, TRIM10
Complex 06966.1: SLC18A2, GK5, STOML1
Complex 06967.1: PRDM15, H2BC18, ZCCHC7, ZC3H10, FAM111A
Complex 06968.1: SGCE, CA12, CDC50B, CDHR1, JAM3, PODXL2
Complex 06969.1: PPM1J, PPM1M
Complex 06970.1: GCAT, PGM3, RO60, ACSL1, PEX3, EARS2, RUSF1, ITM2C
Complex 06971.1: LNP1, PFKFB2, TFEB, PTPN3, YWHAQ, MARK3, CDC25B, YWHAB, SFN, YWHAG, YWHAE, YWHAZ, YWHAH, SPIRE1, FOXO1, TIAM1, FAM53B, SAMD4B, SYDE2, KIAA0930, PLEKHA7, CRTC1, DENND4A, SPATA13, MARK1, AGAP1, SAMD4A, HDAC5
Complex 06972.1: ESYT2, TNPO1
Complex 06973.1: COL4A4, LAIR2
Complex 06974.1: PLOD3, COL4A2, COL9A3, COL9A2, COLGALT2, RITA1, COL21A1, COLEC10
Complex 06975.1: RBM47, APOBEC3D, CASC3, RBFOX2, HNRNPC, HELZ, MATR3, CLK2, TRA2B, NCBP1, ELAVL2, PABPC4, PUM1, RBMS2, PABPN1, RBM45, APOBEC3F, SUGP2, GSPT2, PUM2, LARP4B, UPF1, YTHDC1, ATXN2, PAIP2, PAIP1, MOV10, ZCCHC3, APOBEC3B, MKRN1, PAIP2B
Complex 06976.1: UGT1A7, UGT1A8
Complex 06977.1: EML2, TUBB, FAS, TUBB3, TUBB2A, TUBB8, TUBA1A, TTC5, TUBA1C, TBCD, TUBB6, TUBB2B
Complex 06978.1: HSP90AA1, HSP90AB1, EDRF1, CDC37L1, UNC45B, STK35
Complex 06979.1: KCNJ18, KCNJ5, KCNJ3, WDR45B
Complex 06980.1: POLA1, BTF3, PRIM1, PRIM2, POLA2, PRMT2IP, NLGN4Y, BTF3L4
Complex 06981.1: MAP3K20, ABCF2
Complex 06982.1: ACADL, AFAP1L1, SELENOS, KLHDC2
Complex 06983.1: ELF2, ZNF518B, IKZF5, CHD8, IKZF2
Complex 06984.1: ZSCAN9, SCAND3, ZNF444, ZNF483, ZNF232, ZKSCAN5, ZSCAN21
Complex 06985.1: MB, USP38, GALM, MAGEF1
Complex 06986.1: RASL10B, SDR39U1
Complex 06987.1: PVRIG, LCLAT1, PRRT2, GPIHBP1
Complex 06988.1: TAF1C, TAF1A, RNF151, TAF1B, TAF1D
